Organism: Pseudomonas aeruginosa UCBPP-PA14
EC: 1.2.1.8

## Reactions catalysed
4-(γ-glutamylamino)butanal + Water + NADP => 4-(Glutamylamino) butanoate + 2 Hydrogen Ion + NADPH

## Function
Involved in the biosynthesis of the osmoprotectant glycine betaine. Catalyzes the reversible oxidation of betaine aldehyde to the corresponding acid.

Enzyme or complex:  γ-glutamyl-γ-aminobutyraldehyde dehydrogenase 	 (NAD/NADP-dependent betaine aldehyde dehydrogenase, betB, UniProt Q02DY9)